Reaction: Glycine + Arachidonyl-CoA <-> Coenzyme A + N-Arachidonoylglycine (SABIO-RK)

Homo sapiens: bile acid-CoA:amino acid N-acyltransferase (EC 2.3.1.65), BAAT (Q14032). Source: The human bile acid-CoA:amino acid N-acyltransferase functions in the conjugation of fatty acids to glycine (PMID 12810727).
  Arachidonyl-CoA + Glycine => N-Arachidonoylglycine + Coenzyme A; tissue liver; recombinant; pH 7.4; Vmax 3.717e-06 mol s^-1 g^-1, concentration(Glycine) 0.05 M, Km(Arachidonyl-CoA) 1.93e-05 M, concentration(Arachidonyl-CoA) 0 to 5e-05 M